phosphinothricin acetyltransferase
Rhea reaction RHEA:12597

Enzyme classification: EC 2.3.1.183, phosphinothricin acetyltransferase
Equation: L-phosphinothricin + acetyl-CoA = N-acetyl-L-phosphinothricin + CoA + H(+)
Left side:
- L-phosphinothricin [glufosinate-P zwitterion(1−)]: CHEBI:142859; formula C5H11NO4P, charge -1; SMILES CP(=O)([O-])CC[C@H]([NH3+])C(=O)[O-]
- acetyl-CoA [acetyl-CoA(4−)]: CHEBI:57288; formula C23H34N7O17P3S, charge -4; SMILES CC(=O)SCCNC(=O)CCNC(=O)[C@H](O)C(C)(C)COP(=O)([O-])OP(=O)([O-])OC[C@H]1O[C@@H](n2cnc3c(N)ncnc32)[C@H](O)[C@@H]1OP(=O)([O-])[O-]
Right side:
- N-acetyl-L-phosphinothricin [N-acetyl-L-phosphinothricin(2−)]: CHEBI:90940; formula C7H12NO5P, charge -2; SMILES CC(=O)N[C@@H](CCP(C)(=O)[O-])C(=O)[O-]
- CoA [coenzyme A(4−)]: CHEBI:57287; formula C21H32N7O16P3S, charge -4; SMILES CC(C)(COP(=O)([O-])OP(=O)([O-])OC[C@H]1O[C@@H](n2cnc3c(N)ncnc32)[C@H](O)[C@@H]1OP(=O)([O-])[O-])[C@@H](O)C(=O)NCCC(=O)NCCS
- H(+) [hydron]: CHEBI:15378; formula H, charge 1; SMILES [H+]
Reaction SMILES (left to right): CP(=O)([O-])CC[C@H]([NH3+])C(=O)[O-].CC(=O)SCCNC(=O)CCNC(=O)[C@H](O)C(C)(C)COP(=O)([O-])OP(=O)([O-])OC[C@H]1O[C@@H](N2C=NC3=C2N=CN=C3N)[C@H](O)[C@@H]1OP(=O)([O-])[O-]>>CC(=O)N[C@@H](CCP(C)(=O)[O-])C(=O)[O-].CC(C)(COP(=O)([O-])OP(=O)([O-])OC[C@H]1O[C@@H](N2C=NC3=C2N=CN=C3N)[C@H](O)[C@@H]1OP(=O)([O-])[O-])[C@@H](O)C(=O)NCCC(=O)NCCS.[H+]
Status: approved, chemically balanced.
Gene Ontology function: GO:0102971 phosphinothricin N-acetyltransferase activity
Cross-references: MetaCyc RXN-9382; KEGG R08938

Enzymes curated in Swiss-Prot (5 proteins, 5 organisms):
- Streptomyces coelicolor (strain ATCC BAA-471 / A3(2) / M145): bar, Phosphinothricin N-acetyltransferase (P21861; experimental; PMID:1916276)
- Streptomyces hygroscopicus: bar, Phosphinothricin N-acetyltransferase (P16426; experimental; PMID:16453790)
- Streptomyces viridochromogenes (strain DSM 40736 / JCM 4977 / BCRC 1201 / Tue 494): pat, Phosphinothricin N-acetyltransferase (Q57146; experimental; PMID:3290054)
- Alcaligenes faecalis: pat, Phosphinothricin N-acetyltransferase (P31668; by similarity)
- Bacillus subtilis (strain 168): ywnH, Putative phosphinothricin acetyltransferase YwnH (P71043)

Literature: PMID:12232195, PMID:1864506
